Reactions of EC class 1.17.9 outside named pathways (BKMS-react)

- 4-methylphenol dehydrogenase (hydroxylating) (EC 1.17.9.1): 2,4-xylenol + acceptor + H2O = 3-methyl-4-hydroxybenzaldehyde + reduced acceptor
   note: natural substrates, generic
   ids: MetaCyc RXN-16969; BRENDA BS287776
- 4-methylphenol dehydrogenase (hydroxylating) (EC 1.17.9.1): 2,4-Dimethylphenol + 4 Oxidized azurin + H2O <=> 4-Hydroxy-3-methylbenzaldehyde + 4 Reduced azurin + 4 H+
   note: natural substrates
   ids: 
- 4-methylphenol dehydrogenase (hydroxylating) (EC 1.17.9.1): 4-cresol + azurin + H2O = 4-hydroxybenzaldehyde + reduced azurin
   note: natural substrates, generic
   ids: BRENDA BS370232
- 4-methylphenol dehydrogenase (hydroxylating) (EC 1.17.9.1): 4-cresol + acceptor + H2O = 4-hydroxybenzyl alcohol + reduced acceptor
   note: natural substrates, generic
   ids: BRENDA BS394653
- 4-methylphenol dehydrogenase (hydroxylating) (EC 1.17.9.1): 4-cresol + acceptor + H2O = 4-hydroxybenzaldehyde + reduced acceptor
   note: natural substrates, generic
   ids: BRENDA BS287762
- 4-methylphenol dehydrogenase (hydroxylating) (EC 1.17.9.1): 4-hydroxybenzyl alcohol + acceptor = 4-hydroxybenzaldehyde + reduced acceptor
   note: natural substrates, generic
   ids: BRENDA BS287764